Mitochondrial enolase superfamily member 1 (gene ENOSF1, UniProt Q2KIA9, BMDBP00453)

Organism: Bos taurus
Type: enzyme
EC: 4.2.1.68
General function: Cell wall/membrane/envelope biogenesis
Specific function: Plays a role in the catabolism of L-fucose, a sugar that is part of the carbohydrates that are attached to cellular glycoproteins. Catalyzes the dehydration of L-fuconate to 2-keto-3-deoxy-L-fuconate by the abstraction of the 2-proton to generate an enediolate intermediate that is stabilized by the magnesium ion. May down-regulate thymidylate synthase activity, possibly already at the RNA level, by promoting the degradation of TYMS mRNA via an antisense RNA-based mechanism.

Associated metabolites:
Magnesium